beta-1,4-mannosyltransferase
KEGG ortholog K02359
Symbol: EGH
EC: 2.4.1.-

Pathways
  Dorso-ventral axis formation (map04320)

Functional classification
  KEGG Orthology (KO) > Brite Hierarchies > Protein families: metabolism > Glycosyltransferases
  Enzymes > 2. Transferases > 2.4  Glycosyltransferases > 2.4.1  Hexosyltransferases > 2.4.1.-
  Glycosyltransferases > Glycan extension > Glycolipid

Genes in model organisms
  Drosophila melanogaster (fruit fly): egh
  Caenorhabditis elegans (nematode): bre-3

Cross-references
  GO: 0019187
  CAZy: GT2

References
  Wandall HH et al. Drosophila egghead encodes a beta 1,4-mannosyltransferase predicted to form the immediate precursor glycosphingolipid substrate for brainiac. J Biol Chem 278:1411-4 (2003) doi:10.1074/jbc.C200619200
  Goode S et al. The neurogenic genes egghead and brainiac define a novel signaling pathway essential for epithelial morphogenesis during Drosophila oogenesis. Development 122:3863-79 (1996) PMID:9012507
